Pathway: peptidoglycan recycling
Organism: Photobacterium profundum (strain SS9)

Class: Cell wall biogenesis

Member: Anhydro-N-acetylmuramic acid kinase, gene anmK (PBPRA1725), UniProt Q6LRE4, EC 2.7.1.170
  1,6-anhydro-N-acetyl-beta-muramate + ATP + H2O = N-acetyl-D-muramate 6-phosphate + ADP + H(+) [RHEA:24952]
  Function: Catalyzes the specific phosphorylation of 1,6-anhydro-N-acetylmuramic acid (anhMurNAc) with the simultaneous cleavage of the 1,6-anhydro ring, generating MurNAc-6-P. Is required for the utilization of anhMurNAc either imported from the medium or derived from its own cell wall murein, and thus plays a role in cell wall recycling.
  Evidence for the pathway: by sequence model
Member: N-acetylmuramic acid 6-phosphate etherase, gene murQ (PBPRB0267), UniProt Q6LL16, EC 4.2.1.126
  N-acetyl-D-muramate 6-phosphate + H2O = N-acetyl-D-glucosamine 6-phosphate + (R)-lactate [RHEA:26410]
  Evidence for the pathway: by sequence model
Member: N-acetyl-D-glucosamine kinase, gene nagK (PBPRA1747), UniProt Q6LRC2, EC 2.7.1.59
  N-acetyl-D-glucosamine + ATP = N-acetyl-D-glucosamine 6-phosphate + ADP + H(+) [RHEA:17417]
  Function: Catalyzes the phosphorylation of N-acetyl-D-glucosamine (GlcNAc) derived from cell-wall degradation, yielding GlcNAc-6-P.
  Evidence for the pathway: by sequence model
Member: Beta-hexosaminidase, gene nagZ (PBPRB0828), UniProt Q6LJ30, EC 3.2.1.52
  Hydrolysis of terminal non-reducing N-acetyl-D-hexosamine residues in N-acetyl-beta-D-hexosaminides.
  Location: Cytoplasm
  Evidence for the pathway: by sequence model
